Reductive schematic of the proposed VPA induction pathway in the treatment of ADSCs toward neural differentiation
Valproic Acid Promotes Early Neural Differentiation in Adult Mesenchymal Stem Cells Through Protein Signalling Pathways. Jerran Santos, et al. Cells. 2020 Mar;9(3):619. PMC7140408, F6

Text mining of the figure suggests these Homo sapiens genes: FGF21, FGFR3, SOCS5, EGFR, NETO2, GFAP, RUFY3, SCN3A, KCNG4, KCNT2, APOA4, SLC25A24
